CTP biosynthesis via salvage pathway: steps and enzymes across species

Class: Pyrimidine metabolism. Curated in 219 organisms.

Sub-pathway: CTP from cytidine
Step 1 of 3:
- Uridine kinase (EC 2.7.1.48), 207 proteins: uridine + ATP = UMP + ADP + H(+); cytidine + ATP = CMP + ADP + H(+)
- Uridine-cytidine kinase 1 (EC 2.7.1.48), 5 proteins: uridine + ATP = UMP + ADP + H(+); cytidine + ATP = CMP + ADP + H(+)
- Uridine-cytidine kinase 2 (EC 2.7.1.48), 4 proteins: uridine + ATP = UMP + ADP + H(+); cytidine + ATP = CMP + ADP + H(+)
- Uridine-cytidine kinase-like 1 (EC 2.7.1.48), 2 proteins: uridine + ATP = UMP + ADP + H(+); cytidine + ATP = CMP + ADP + H(+)
- Uridine/cytidine kinase UKL1, chloroplastic (EC 2.7.1.48), 2 proteins: cytidine + ATP = CMP + ADP + H(+); uridine + ATP = UMP + ADP + H(+)
- Putative uridine kinase DAS2 (EC 2.7.1.48), 1 protein: uridine + ATP = UMP + ADP + H(+); cytidine + ATP = CMP + ADP + H(+)
- Uridine-cytidine kinase 1-A (EC 2.7.1.48), 1 protein: uridine + ATP = UMP + ADP + H(+); cytidine + ATP = CMP + ADP + H(+)
- Uridine-cytidine kinase 1-B (EC 2.7.1.48), 1 protein: uridine + ATP = UMP + ADP + H(+); cytidine + ATP = CMP + ADP + H(+)
- Uridine-cytidine kinase 2-A (EC 2.7.1.48), 1 protein: uridine + ATP = UMP + ADP + H(+); cytidine + ATP = CMP + ADP + H(+)
- Uridine-cytidine kinase 2-B (EC 2.7.1.48), 1 protein: uridine + ATP = UMP + ADP + H(+); cytidine + ATP = CMP + ADP + H(+)
- Uridine-cytidine kinase A (EC 2.7.1.48), 1 protein: uridine + ATP = UMP + ADP + H(+); cytidine + ATP = CMP + ADP + H(+)
- Uridine-cytidine kinase B (EC 2.7.1.48), 1 protein: uridine + ATP = UMP + ADP + H(+); cytidine + ATP = CMP + ADP + H(+)
- Uridine-cytidine kinase C (EC 2.7.1.48), 1 protein: uridine + ATP = UMP + ADP + H(+); cytidine + ATP = CMP + ADP + H(+)
- Uridine-cytidine kinase D (EC 2.7.1.48), 1 protein: uridine + ATP = UMP + ADP + H(+); cytidine + ATP = CMP + ADP + H(+)
- Probable uridine-cytidine kinase (EC 2.7.1.48), 1 protein: uridine + ATP = UMP + ADP + H(+); cytidine + ATP = CMP + ADP + H(+)
- Uridine-cytidine kinase (EC 2.7.1.48), 1 protein: uridine + ATP = UMP + ADP + H(+); cytidine + ATP = CMP + ADP + H(+)
- Uridine kinase-like protein 3 (EC 2.7.1.48, 2.4.2.9), 1 protein: UMP + diphosphate = 5-phospho-alpha-D-ribose 1-diphosphate + uracil; cytidine + ATP = CMP + ADP + H(+); uridine + ATP = UMP + ADP + H(+)
- Uridine kinase-like protein 4 (EC 2.7.1.48, 2.4.2.9), 1 protein: UMP + diphosphate = 5-phospho-alpha-D-ribose 1-diphosphate + uracil; cytidine + ATP = CMP + ADP + H(+); uridine + ATP = UMP + ADP + H(+)
- Uridine kinase-like protein 5 (EC 2.7.1.48, 2.4.2.9), 1 protein: UMP + diphosphate = 5-phospho-alpha-D-ribose 1-diphosphate + uracil; cytidine + ATP = CMP + ADP + H(+); uridine + ATP = UMP + ADP + H(+)
- Putative uridine kinase C227.14 (EC 2.7.1.48), 1 protein: uridine + ATP = UMP + ADP + H(+); cytidine + ATP = CMP + ADP + H(+)
